Reaction: CMP + GD3 = CMP-N-acetylneuraminate + GM3
Not balanced or not checked.
Compounds:
- CMP (MNXM1103302; chebi:60377), C9H12N3O8P, charge -2, SMILES NC1=NC(=O)N([C@@H]2O[C@H](COP(=O)([O-])[O-])[C@@H](O)[C@H]2O)C=C1
- GD3 (MNXM730364; keggG:G00113)
- CMP-N-acetylneuraminate (MNXM728327; keggG:G10616)
- GM3 (MNXM737640; keggG:G00108)

The same reaction in each source database:
- KEGG: CMP-N-acetylneuraminate + GM3 <=> CMP + GD3

Names: alpha-N-acetylneuraminate alpha-2,8-sialyltransferase
EC numbers: 2.4.3.8 (alpha-N-acetylneuraminate alpha-2,8-sialyltransferase)
Source identifiers: KEGG R05940
MetaNetX MNXR148814
